# TMEM98
Organism: Homo sapiens
Identifier: Q9Y2Y6
Protein name: Transmembrane protein 98

Regulation collected from pathway and interaction resources:
1. E2F4 (Transcription factor E2F4) regulates transcription of TMEM98 [HTRIdb; PMID 17531812]

Intercellular roles and location: ecm, extracellular, intracellular, plasma membrane, secreted, transmembrane, transmembrane predicted